A compound

## Properties
  Formula: C23H30O6
  Exact mass: 402.2042
  Mol weight: 402.48

Name of this compound: Prednisolone acetate
KEGG compound C08180
Also called: Prednisolone 21-acetate; Pricortin

## Comment
  Same as: D00980

## Cross-references
  CAS: 52-21-1
  PubChem: 10380
  ChEBI: 8380
  NIKKAJI: J4.129G
